Histamine synthesis
Source: PANTHER, through Pathway Commons. Organism: Homo sapiens.
The pairs below are inferred automatically from reactions and complexes. Any citations are for those, not for the pair itself.

Network:
- L-histidine is consumed under control of HDC [PMID 14466899].
- L-histidine is used to produce histamine.
- HDC controls production of histamine.

Genes (1): HDC
Small molecules (2): L-histidine; histamine